insulin receptor substrate 3
KEGG ortholog K17445
Symbol: IRS3

Pathways:
* cGMP-PKG signaling pathway (map04022)
* FoxO signaling pathway (map04068)
* Hormone signaling (map04081)
* Autophagy - animal (map04140)
* AMPK signaling pathway (map04152)
* Longevity regulating pathway (map04211)
* Longevity regulating pathway - multiple species (map04213)
* map04900 (map04900)
* Insulin signaling pathway (map04910)
* Adipocytokine signaling pathway (map04920)
* Regulation of lipolysis in adipocytes (map04923)
* Type II diabetes mellitus (map04930)
* Growth hormone synthesis, secretion and action (map04935)
* Alzheimer disease (map05010)

Genes in model organisms:
* Mus musculus (house mouse): Irs3
* Rattus norvegicus (rat): Irs3

References:
* Sciacchitano S and Taylor SI. Cloning, tissue expression, and chromosomal localization of the mouse IRS-3 gene. Endocrinology 138:4931-40 (1997) PMID:9348224
* Kabuta T et al. Insulin receptor substrate-3 functions as transcriptional activator in the nucleus. J Biol Chem 277:6846-51 (2002) doi:10.1074/jbc.M107058200
